Pathway figure: Insulin signaling pathway
Paper: Role of miRNAs in Epicardial Adipose Tissue in CAD Patients with T2DM. Yang Liu, et al. Biomed Res Int. 2016;2016:1629236. PMC5002303, F2
Text mining of the figure suggests these Homo sapiens genes: FAS, FOXO1, INSR, PDK1, PDK2, INS, TSC2, RHEB, BAD, MTOR, GRB2

Caption: Insulin signaling pathway. ERK1/2(MAPK1), GRB2, PKA (PRKAR), P13K (PIK3), and PDK1/2 (PDPK1) are the main target genes of differential miRNAs.
